MicroRNA targetome suggests aberrant upregulation of T cell receptor signaling pathway molecules in ATL cells
Molecular network analysis of human microRNA targetome: from cancers to Alzheimer’s disease. Jun-ichi Satoh. BioData Min. 2012;5:17-17. PMC3492042, F5

MicroRNA targetome suggests aberrant upregulation of T cell receptor signaling pathway molecules in ATL cells. The set of 932 targets for 24 downregluated miRNAs in ATL cells versus normal CD4+ T cells (GSE31629) were imported into the Functional Annotation tool of DAVID to identify relevant KEGG pathways. The T-cell receptor (TCR) signaling pathway (hsa04660) (p = 1.31E-5) is shown. The orange nodes represent the genes theoretically upregulated in ATL cells.

Automatic matches of the figure's words to Homo sapiens gene names (unchecked): LCK, CBL, FYN, LAT, ITK, DAO, GRB2
Automatic matches of the figure's words to Mus musculus gene names (unchecked): Lck, Cbl, tp, Fyn, Lat, Itk, Dao, Grb2
